Compound: (E)-alpha-Bisabolene
KEGG compound C19749

## Properties
- Formula: C15H24
- Exact mass: 204.1878
- Mol weight: 204.35

## Reactions
- trans,trans-Farnesyl diphosphate <=> (E)-alpha-Bisabolene + Diphosphate (R08370, EC 4.2.3.38)

## Pathways
- Sesquiterpenoid and triterpenoid biosynthesis (map00909)
- Biosynthesis of secondary metabolites (map01110)

## Classification
- Lipids > PR  Prenol lipids > PR01 Isoprenoids > PR0103 C15 isoprenoids (sesquiterpenes) > PR010306 Bisabolane sesquiterpenoids
- Phytochemical compounds > Terpenoids > Sesquiterpenoids (C15) > Bisabolanes
- Secondary metabolites in pathway maps [br08011.html] > Biosynthetic pathways and modules of secondary metabolites

## Cross-references
- PubChem: 135626216
- LIPIDMAPS: LMPR0103060007
- KNApSAcK: C00007632 C00050259
